octanoyl-[ACP] + malonyl-[ACP] + H(+) = 3-oxodecanoyl-[ACP] + holo-[ACP] + CO2
Rhea reaction RHEA:41852

Left side:
- octanoyl-[ACP]: GENERIC:9636; reactive part O-(S-octanoylpantetheine-4'-phosphoryl)-L-serine residue (CHEBI:78463)
- malonyl-[ACP]: GENERIC:9623; reactive part O-(S-malonylpantetheine-4'-phosphoryl)-L-serine residue (CHEBI:78449)
- H(+) [hydron]: CHEBI:15378; formula H, charge 1; SMILES [H+]
Right side:
- 3-oxodecanoyl-[ACP]: GENERIC:9637; reactive part O-(S-3-oxodecanoylpantetheine-4'-phosphoryl)-L-serine residue (CHEBI:78464)
- holo-[ACP]: GENERIC:9685; reactive part O-(pantetheine-4'-phosphoryl)-L-serine residue (CHEBI:64479)
- CO2 [carbon dioxide]: CHEBI:16526; formula CO2, charge 0; SMILES O=C=O
Reaction SMILES (left to right): *N[C@@H](COP(=O)([O-])OCC(C)(C)[C@@H](O)C(=O)NCCC(=O)NCCSC(=O)CCCCCCC)C(*)=O.*N[C@@H](COP(=O)([O-])OCC(C)(C)[C@@H](O)C(=O)NCCC(=O)NCCSC(=O)CC(=O)[O-])C(*)=O.[H+]>>*N[C@@H](COP(=O)([O-])OCC(C)(C)[C@@H](O)C(=O)NCCC(=O)NCCSC(=O)CC(=O)CCCCCCC)C(*)=O.*N[C@@H](COP(=O)([O-])OCC(C)(C)[C@@H](O)C(=O)NCCC(=O)NCCS)C(*)=O.O=C=O
Status: approved, chemically balanced.
Gene Ontology function: GO:0004315 3-oxoacyl-[acyl-carrier-protein] synthase activity
Cross-references: EcoCyc RXN-9527; MetaCyc RXN-9527; KEGG R04960
Specific form of: a fatty acyl-[ACP] + malonyl-[ACP] + H(+) = a 3-oxoacyl-[ACP] + holo-[ACP] + CO2 (RHEA:22836)

Enzymes curated in Swiss-Prot (12 proteins, 8 organisms):
- Arabidopsis thaliana (Mouse-ear cress): KAS, 3-oxoacyl-[acyl-carrier-protein] synthase, mitochondrial (Q8L3X9; physiological direction left-to-right; experimental; PMID:28202596)
- Escherichia coli (strain K12): fabB, 3-oxoacyl-[acyl-carrier-protein] synthase 1 (P0A953; physiological direction left-to-right; experimental; PMID:9013860); fabF, 3-oxoacyl-[acyl-carrier-protein] synthase 2 (P0AAI5; physiological direction left-to-right; experimental; PMID:9013860)
- Homo sapiens (Human): FASN, Fatty acid synthase (P49327; physiological direction left-to-right; experimental; PMID:7567999, PMID:8962082, PMID:9356448); OXSM, 3-oxoacyl-[acyl-carrier-protein] synthase, mitochondrial (Q9NWU1; physiological direction left-to-right; experimental; PMID:15668256)
- Mus musculus (Mouse): Fasn, Fatty acid synthase (P19096; physiological direction left-to-right; experimental; PMID:31811668); Oxsm, 3-oxoacyl-[acyl-carrier-protein] synthase, mitochondrial (Q9D404; physiological direction left-to-right; by similarity)
- Bos taurus (Bovine): OXSM, 3-oxoacyl-[acyl-carrier-protein] synthase, mitochondrial (Q0VCA7; physiological direction left-to-right; by similarity); FASN, Fatty acid synthase (Q71SP7; physiological direction left-to-right; curator inference; PMID:16772574)
- Gallus gallus (Chicken): FASN, Fatty acid synthase (P12276; physiological direction left-to-right; by similarity)
- Rattus norvegicus (Rat): Fasn, Fatty acid synthase (P12785; physiological direction left-to-right; by similarity)
- Schizosaccharomyces pombe (strain 972 / ATCC 24843) (Fission yeast): SPBC887.13c, Putative 3-oxoacyl-[acyl-carrier-protein] synthase, mitochondrial (O94297; physiological direction left-to-right; by similarity)

Literature: PMID:7567999, PMID:15668256, PMID:9356448, PMID:8962082, PMID:9013860
